SynGO synapse annotation of Cap1
Organism: Mus musculus
Type: Gene Ontology causal activity model
Rationale: Figure 1D: immunofluorescence imaging of overexpressed CAP1-GFP in cultured hippocampal neurons showed localization to dendritic spines. Figure 1H-L: STED super-resolution imaging showed endogenous CAP1 was localized througout both pre- and post-synapse. "Hippocampal neurons from brain-specific CAP1-KO mice were exploited for control experiments [61], which proved specificity of the antibody (Fig. S1E).". Experimental description: "Generation of CAP1flx/flx and Cfl1flx/flx mice has been described before" "Primary hippocampal neurons from embryonic day 18.5 (E18.5) mice were prepared as previously described" antibody: anti-CAP1 (Proteintech, 16231-1-AP)

Annotated activities:
1. activity of Cap1 [PMID 36264429]
   occurs in: presynapse (part of glutamatergic synapse (part of hippocampal formation)) [PMID 36264429]

Gene products: Cap1